TTC5: pathway-derived functional interactions
Reactome functional interaction network. Organism: Homo sapiens.

- TTC5 acts on [activation, same complex, shared input] TP53.
- TTC5 is acted on by [activation, catalysis] ATM.
- TTC5 is acted on by [catalysis] CHEK2.
- TTC5 is acted on by [expression control] CTCF.
- TTC5 is functionally linked, without direction, to [same complex, shared input] EP300, JMY, PRMT5.